pcsk1nl (ZFIN:ZDB-GENE-090427-2)
Organism: Danio rerio
Type: Gene Ontology causal activity model

Annotated activities:
- pcsk1nl has serine-type endopeptidase inhibitor activity [PMID 18948394]